Proposed synthesis scheme for PQS
Interference with Pseudomonas quinolone signal  synthesis inhibits virulence factor expression by  Pseudomonas aeruginosa. M. Worth Calfee, et al. Proc Natl Acad Sci U S A. 2001 Sep 25;98(20):11633-11637. PMC58781, F3

Proposed synthesis scheme for PQS. In this synthetic pathway, anthranilate and β-ketodecanoic acid are condensed in a multistep reaction that would produce PQS. A one-carbon unit must be released at some stage of the reaction, which is indicated by CO2.
